PtmT3, type I diterpene synthase (MITE MITE0000290; uniprot D8L2U9, genpept ACO31279.1)

Organism: Streptomyces platensis
Cluster: platensimycin, platencin, thioplatensimycin, thioplatencin (MIBiG BGC0001140)
a type I diterpene synthase, was determined to be a (16R)-ent-kauran-16-ol synthase (Platensimycin biosynthesis)

Reaction 1: cyclization. PtmT3, a type I diterpene synthase, was determined to be a (16R)-ent-kauran-16-ol synthase that converts ent-copalyl diphosphate to (16R)-ent-kauran-16-ol
  C=C1CCC2C(C)(C)CCC[C@@]2(C)[C@@H]1CC/C(C)=C/COP(=O)(O)OP(=O)(O)O => CC1(C)CCC[C@]2(C)C1CC[C@@]13C[C@@H](CC[C@H]12)[C@](C)(O)C3 (PtmT3, a type I diterpene synthase, was determined to be a (16R)-ent-kauran-16-ol synthase that converts ent-copalyl diphosphate to (16R)-ent-kauran-16-ol) [intermediate]
  reaction SMARTS: [#6:1]=[#6:2]1-[#6@@:14](/[#6:15]-[#6:16]-[#6:17](=[#6:19]-[#6:20]-[#8:21]-[#15:22](-[#8:25]-[#15:26](-[#8:29])(-[#8:28])=[#8:27])(-[#8:24])=[#8:23])-[#6:18])-[#6@@:12]2(/[#6:13])-[#6:5](-[#6:6](-[#6:9]-[#6:10]-[#6:11]-2)(-[#6:8])-[#6:7])-[#6:4]-[#6:3]-1>>[#6:1]1-[#6@@:19](\[#6:20])(-[#8])-[#6@:17]2/[#6:18]-[#6@:2]3-1/[#6:3]-[#6:4]-[#6:5]1-[#6@@:12](-[#6@@:14]-3/[#6:15]-[#6:16]-2)(/[#6:13])-[#6:11]-[#6:10]-[#6:9]-[#6:6]-1(-[#6:7])-[#6:8]
  evidence: In vitro assay, Knock-out studies; doi:10.1021/jacs.6b09818

References: doi:10.1021/jacs.6b09818, doi:10.1021/acs.biochem.5c00282